Category: Gamma-aminobutyric acid receptor (TC 1.A.9.5)
Organism: Homo sapiens
Source: UniProt family, subfamily

Members (19):
GABRA1, GABRA2, GABRA3, GABRA4, GABRA5, GABRA6, GABRB1, GABRB2, GABRB3, GABRD, GABRE, GABRG1, GABRG2, GABRG3, GABRP, GABRQ, GABRR1, GABRR2, GABRR3